Organism: Homo sapiens
Source: HumanCyc (gene list; steps from MetaCyc)

Steps:
1. S-adenosyl-L-methionine + guanine37 in tRNAPhe => an N1-methylguanine37 in tRNAPhe + S-adenosyl-L-homocysteine + H+ (EC 2.1.1.228)
2. S-adenosyl-L-methionine + an N1-methylguanine37 in tRNAPhe + pyruvate => 4-demethylwyosine37 in tRNAPhe + L-methionine + 5'-deoxyadenosine + CO2 + H2O (EC 4.1.3.44)
3. S-adenosyl-L-methionine + 4-demethylwyosine37 in tRNAPhe => S-methyl-5'-thioadenosine + 7-[(3S)-3-amino-3-carboxypropyl]-4-demethylwyosine37 in tRNAPhe + H+ (EC 2.5.1.114)
4. S-adenosyl-L-methionine + 7-[(3S)-3-amino-3-carboxypropyl]-4-demethylwyosine37 in tRNAPhe => S-adenosyl-L-homocysteine + 7-[(3S)-(3-amino-3-carboxypropyl)]-wyosine37 in tRNAPhe + H+ (EC 2.1.1.282)

Genes (4): TYW2, TRMT5, TYW1, TYW3

Pathway name: 7-(3-amino-3-carboxypropyl)-wyosine biosynthesis

Identifier: PWY-7286
Synonyms: yW-72 biosynthesis
Pathway class: Nucleic Acid Processing
Part of: wybutosine biosynthesis
Expected taxonomic range: Euryarchaeota

Summary (from the reference record of this pathway):
RNA modification is a post-transcriptional process by which certain nucleotides are altered after their initial incorporation into an RNA chain. The most heavily modified class of RNA molecules is the tRNA - an average of 11%, 14%, and 17% of the tRNA residues are modified in Escherichia coli, Saccharomyces cerevisiae, and mammalian cytoplasm, respectively [PMID 9399820]. These modifications expand the chemical and functional diversity of tRNA, and enhance its structural stability [PMID 3304135]. In some bacterial genomes, about 1% of the coding genes are devoted to tRNA modification [PMID 3304135].

Position 34 (the anticodon first letter, or the wobble position) or position 37 (the position next to the anticodon) frequently contains highly modified nucleosides. The wobble modifications at position 34 are important for precise decoding mediated by the codon-anticodon interaction. The so called "hypermodified" nucleosides at position 37 function in translational reading-frame maintenance. These are usually modified purine nucleosides with large molecular weight. Their high hydrophobicity enhances the codon-anticodon interaction, and their modifications prevent the formation of an incorrect Watsonï¿½Crick base pair with the codonï¿½s first letter. Some of these hypermodified nucleosides, known as wye bases, contain a tricyclic structure. The most complex wye base identified thus far is wybutosine (yW), which is found only at position 37 of eukaryotic a tRNAPhe, and is generated from guanine [PMID 4586620] in 5 steps, as described in wybutosine biosynthesis. 

While wybutosine has been found only in eukaryotic a tRNAPhe, two of the intermediates in the pathway leading to its synthesis, namely 4-demethyl-7-(3-amino-3-carboxypropyl)wyosine (yW-86) and 7-[(3S)-(3-amino-3-carboxypropyl)-4-methyl]wyosine (yW-72), have also been found as the final products in tRNA of several Archaea that belong to the Euryarchaeota phylum [PMID 20382657]. 

The first reaction in the pathway leading to their synthesis, the methylation of guanine at position 37 of tRNA, is catalyzed by trm5 gene products. These proteins are not specific for a tRNAPhe, as the anticodon sequence is not critical for their tRNA recognition [PMID 3556165, 15248782] (all subsequent steps in the pathway are specific for a tRNAPhe). Many archaea contain two and even three homologs of the yeast G3O-31120 gene, which were named G-16040, G-16041 and trm5c. The two genes from Pyrococcus abyssi have been cloned and studied, and were shown to differ by the fact that G-16040 is bifunctional and can catalyze additional methylations leading to formation of different wye bases (see methylwyosine biosynthesis) [PMID 20382657].

The second step is catalyzed by homologs of the yeast G3O-34098, Radical-AdoMet-Enzymes that contains multiple iron-sulfur centers. Unlike the eukaryotic enzymes, the archaeal enzymes do not have a flavodoxin domain (which usually serves in electron transfer to the iron-sulfur cluster). Thus, it is likely that another enzyme serves as the elctron donor to the G-16042 enzymes [PMID 17881823].

The latter part of the pathway is responsible for the addition of an α-amino-α-carboxypropyl side chain at carbon C-7. It consists of two steps catalyzed by G-16043 and taw3 genes. While the G-16043 genes from Pyrococcus horikoshii and Methanocaldococcus jannaschii were cloned and characterized [PMID 19717466], no archaeal taw3 genes, which are homologs of the yeast G3O-30560 gene, have been studied to date (June 2013). It has been proposed that the archaeal Taw3 proteins can methylate 4-demethyl-7-(3-amino-3-carboxypropyl)wyosine, 4-demethylwyosine and isowyosine at the N4 position (unlike the yeast enzyme, which can methylate only 4-demethyl-7-(3-amino-3-carboxypropyl)wyosine) [PMID 20382657]. It is not known whether each of the two taw3 genes found in Pyrococcus abyssi can catalyze all activities, or perhaps each gene is specific for one or two substrates.
